Pathway figure: Biosynthetic and signal transduction pathways of CKs
Paper: Integrating Transcriptomics and Metabolomics to Comprehensively Analyze Phytohormone Regulatory Mechanisms in Rhododendron chrysanthum Pall. Under UV-B Radiation. Wang Yu, et al. Int J Mol Sci. 2025 Feb;26(4). PMC11855671, F7
Automatic matches of the figure's words to Homo sapiens gene names (unchecked): ATP8A2, WDTC1, TRIT1, APRT, MFAP1, ARRB2

Caption: Biosynthetic and signal transduction pathways of CKs. ATP, adenosine triphosphate; CRE1, CK receptor protein; Type-B ARRs, type-B response regulators. The heat map represents the expression profile of DEGs. Green represents down-regulation and red represents up-regulation. This point indicates the change in compound content in R. chrysanthum under UV-B radiation, with red dots being up-regulated and green dots being down-regulated
